Chst9 (MGI:MGI:1918617)
GO-CAM causal activity model. Organism: Mus musculus.

Annotated activities:
- Chst9 has dermatan 4-sulfotransferase activity [PMID 12944377]